# Polycomb repressive complex 2.1, EZH1-RBBP7-PCL1-PALI1 variant
Organism: Homo sapiens
Complex Portal accession: CPX-2307
Also called: ESC/E(Z) complex; PRC2.1 complex

Histone-lysine N-methyltransferase which trimethylates Lys-10 (H3K9me3) and Lys-28 on histone H3 (H3K27me3) leading to transcriptional silencing of genes critical for development and stem cell differentiation. Also mediates mono and dimethylation of H3K27. PRC2 is preferably targeted to CpG islands in cells. EZH1-containing PRC2 displays a high binding affinity towards nucleosomes and exhibits chromatin compaction activity.

Properties: The core of PRC2 is organized into an upper catalytic lobe comprised of EZH1/2, EED, and the C-terminus of SUZ12, and a lower regulatory lobe containing RBBP4/7 and the N-terminus of SUZ12.

Gene Ontology: nucleus (GO:0005634); heterochromatin formation (GO:0031507); ESC/E(Z) complex (GO:0035098); negative regulation of transcription by RNA polymerase II (GO:0000122); histone methyltransferase activity (H3-K27 specific) (GO:0046976)

Components:
1. PHF1 (PHD finger protein 1, UniProt O43189)
2. EED (Polycomb protein EED, UniProt O75530)
3. SUZ12 (Polycomb protein SUZ12, UniProt Q15022)
4. RBBP7 (Histone-binding protein RBBP7, UniProt Q16576)
5. EZH1 (Histone-lysine N-methyltransferase EZH1, UniProt Q92800)
6. LCOR (Ligand-dependent corepressor, UniProt Q96JN0)

EC: 2.1.1.356
Rhea reactions: RHEA:60292
Evidence: biological system reconstruction evidence based on inference from background scientific knowledge used in manual assertion (ECO:0005547)
References: PMID 35800061, PMID 33514705